Pathway: 7-cyano-7-deazaguanine biosynthesis
Organism: Rhizobium leguminosarum bv. trifolii (strain WSM2304)

Class: Purine metabolism

Member: 7-cyano-7-deazaguanine synthase, gene queC (Rleg2_3493), UniProt B5ZR38, EC 6.3.4.20
  7-carboxy-7-carbaguanine + NH4(+) + 2 ATP => 7-cyano-7-carbaguanine + 2 AMP + 2 diphosphate + 2 H(+) [RHEA:27982]
  7-carboxy-7-carbaguanine + ATP + H(+) => 7-carboxyadenylyl-7-carbaguanine + diphosphate [RHEA:85175]
  7-carboxyadenylyl-7-carbaguanine + NH4(+) => 7-amido-7-carbaguanine + AMP + 2 H(+) [RHEA:85179]
  7-amido-7-carbaguanine + ATP => 7-iminomethyladenylyl-7-carbaguanine + diphosphate [RHEA:85183]
  7-iminomethyladenylyl-7-carbaguanine => 7-cyano-7-carbaguanine + AMP + H(+) [RHEA:85187]
  Cofactors: Zn(2+)
  Function: Catalyzes the ATP-dependent conversion of 7-carboxy-7-deazaguanine (CDG) to 7-cyano-7-deazaguanine (preQ(0)).
  Evidence for the pathway: by sequence model
